Class: G protein-coupled receptor

Ligands:
Endogenous: (-)-adrenaline (agonist, full agonist; pKi 5.1-6.5; human; PMID 7651358, 7815325, 8564227, 34355529)
Endogenous: (-)-noradrenaline (agonist, full agonist; pKi 4.8-6.4; human; PMID 7651358, 10433504, 7815325, 20978120, 8564227, 28444738, 34355529)
Approved drug: (-)-adrenaline (agonist, full agonist; pEC50 9.1; human; PMID 34355529)
Approved drug: (-)-noradrenaline (agonist, full agonist; pEC50 7.7-8.6; human; PMID 20978120, 28444738, 34355529)
Approved drug: methoxamine (agonist, full agonist; pEC50 6.4-8.1; human; PMID 20978120, 28444738, 34355529)
Approved drug: methoxamine (agonist, full agonist; pKi 4.6-5.2; human; PMID 7651358, 10433504, 7815325, 20978120, 28444738, 34355529)
Approved drug: naphazoline (agonist, full agonist; pKi 6.5; human; PMID 34355529)
Approved drug: naphazoline (agonist, full agonist; pEC50 8.9; human; PMID 34355529)
Approved drug: oxymetazoline (agonist, full agonist, selective; pKi 7.2-8.2; human; PMID 7651358, 8719417, 10433504, 7815325, 20978120, 8564227, 28444738, 34355529)
Approved drug: oxymetazoline (agonist, full agonist; pEC50 8.9-9.3; human; PMID 20978120, 28444738, 34355529)
Approved drug: phenylephrine (agonist, full agonist; pEC50 7.0-8.3; human; PMID 20978120, 28444738, 34355529)
Approved drug: phenylephrine (agonist, full agonist; pKi 4.9-5.4; human; PMID 10433504, 20978120, 28444738, 34355529)
Approved drug: alfuzosin (antagonist; pKi 7.8-8.1; human; PMID 10812954, 32608144, 31285236)
Approved drug: amitriptyline (antagonist; pKi 8.2; human; PMID 32608144)
Approved drug: cabergoline (antagonist; pKi 6.5; human; PMID 12388666)
Approved drug: carvedilol (antagonist; pKi 8.4; human; PMID 32608144)
Approved drug: clomipramine (antagonist; pKi 8.1; human; PMID 32608144)
Approved drug: clozapine (antagonist; pKi 8.1-8.3; human; PMID 11459121, 32608144)
Approved drug: cyproheptadine (antagonist; pKi 7.4; human; PMID 11459121)
Approved drug: doxazosin (antagonist; pKi 8.4-9.3; human; PMID 32608144, 31285236)
Approved drug: indoramin (antagonist; pKi 8.4; human; PMID 9249248, 10334511, 32608144)
Approved drug: ketanserin (antagonist; pKi 8.2; human; PMID 11459121)
Approved drug: labetalol (antagonist; pKi 7.3; human; PMID 34355529)
Approved drug: labetalol (antagonist; pIC50 7.5-7.9; human; PMID 34355529)
Approved drug: lisuride (antagonist; pKi 7.9-8.3; human; PMID 12388666, 32608144)
Approved drug: mianserin (antagonist; pKi 7.6; human; PMID 11459121)
Approved drug: nortriptyline (antagonist; pKi 8.2; human; PMID 32608144)
Approved drug: olanzapine (antagonist; pA2 7.4; rat; PMID 18542932)
Approved drug: phentolamine (antagonist; pKi 8.1; rat; PMID 11331292)
Approved drug: phentolamine (antagonist; pKi 8.2-8.3; human; PMID 7651358, 32608144)
Approved drug: prazosin (antagonist, inverse agonist; pKi 9.0-9.9; human; PMID 9249248, 7651358, 9490024, 10369480, 10334511, 32608144)
Approved drug: prazosin (antagonist, inverse agonist; pKi 9.5; rat; PMID 11331292)
Approved drug: risperidone (antagonist; pKi 8.4-8.7; human; PMID 11459121, 32608144)
Approved drug: silodosin (antagonist, selective; pKi 9.4-10.4; human; PMID 7651358, 32608144, 31285236)
Approved drug: tamsulosin (antagonist, non-selective; pKi 9.7-10.7; human; PMID 9249248, 7651358, 9490024, 10369480, 10334511, 7815325, 32608144, 31285236)
Approved drug: terazosin (antagonist; pKi 7.9-8.2; human; PMID 9379432, 32608144, 31285236)
Approved drug: terguride (antagonist; pKi 8.5; human; PMID 12388666)
(+)-adrenaline (agonist, full agonist; pKi 5.0; human; PMID 7815325)
A61603 (agonist, full agonist; pKi 6.8-7.5; human; PMID 9249248, 7616455, 20978120, 28444738, 34355529)
A61603 (agonist, full agonist, selective; pEC50 9.5-10.3; human; PMID 7616455, 20978120, 28444738, 34355529)
NS-49 (agonist, partial agonist; pKi 6.2; human; PMID 8719417)
cirazoline (agonist, full agonist; pKi 6.2-6.7; human; PMID 20978120, 34355529)
cirazoline (agonist, full agonist; pEC50 8.5-9.2; human; PMID 20978120, 34355529)
dabuzalgron (agonist, selective; pKi 7.4; human; PMID 14678390)
rho-TIA (allosteric modulator, negative; pKi 5.0; rat; PMID 12824165)
ρ-Da1a (antagonist, selective; pKi 9.2-9.3; human; PMID 20015090, 23935897)
(+)-cyclazosin (antagonist; pKi 7.9-8.9; human; PMID 8917649, 32608144)
5-methylurapidil (antagonist; pKi 9.0; rat; PMID 11331292)
5-methylurapidil (antagonist; pKi 8.9-9.2; human; PMID 9249248, 7651358, 9490024, 8764344, 11459121, 9190863, 32608144)
A-119637 (antagonist; pKi 8.6; human; PMID 11354357)
A-119637 (antagonist; pKi 8.6; rat; PMID 11354357)
A-123189 (antagonist; pKi 8.4; human; PMID 11354357)
A-123189 (antagonist; pKi 8.5; rat; PMID 11354357)
BMY-7378 (antagonist; pKi 6.6-7.0; human; PMID 11459121, 11354357, 32608144)
BMY-7378 (antagonist; pKi 7.0; rat; PMID 11354357)
BODIPY FL-prazosin (antagonist, inverse agonist; pKi 8.7; human; PMID 19572943)
HEAT (BE2254) (antagonist; pKi 8.6; human; PMID 32608144)
KMUP-1 (antagonist; pKi 7.7; rat; PMID 17639498)
MT-1207 (antagonist; pIC50 10.0; human; PMID 38968440)
NAN 190 (antagonist; pKi 10.1; human; PMID 11459121)
RS-100329 (antagonist, selective; pKi 9.6; human; PMID 10369480, 32608144)
RS-17053 (antagonist, selective; pKi 8.3-9.3; human; PMID 9249248, 9490024, 10334511, 8632751, 32608144)
Ro-70-0004 (antagonist; pKi 8.9; human; PMID 10369480)
S(+)-niguldipine (antagonist, selective; pKi 9.1-9.9; human; PMID 9249248, 7651358, 32608144)
S(+)-niguldipine (antagonist; pKi 9.3; rat; PMID 11331292)
SNAP5089 (antagonist, selective; pKi 8.9-9.7; human; PMID 10812954, 7752182, 9190863, 32608144)
WB 4101 (antagonist; pKi 9.5-10.2; rat; PMID 11331292, 9384500)
WB 4101 (antagonist; pKi 9.0-9.8; human; PMID 9249248, 7651358, 9490024, 10334511, 32608144)
[125I]HEAT (BE2254) (antagonist; pKd 9.7-9.9; human; PMID 7651358, 8719417, 23935897)
[3H]prazosin (antagonist, inverse agonist; pKd 9.1; human; PMID 32608144)
piribedil (antagonist; pKi 6.1; human; PMID 12388666)
ritanserin (antagonist; pKi 8.4; human; PMID 11459121)
roxindole (antagonist; pKi 8.6; human; PMID 12388666)
spiperone (antagonist; pKi 8.3; human; PMID 11459121)
spiroxatrine (antagonist; pKi 6.9-7.3; human; PMID 11459121, 32608144)
upidosin (antagonist; pKi 9.6; human; PMID 9249248)

Rank order of potency: (-)-noradrenaline = (-)-adrenaline (Human)

Target: α1A-adrenoceptor
Family: Adrenoceptors
Genes: human ADRA1A; mouse Adra1a; rat Adra1a